Pathway: tricarboxylic acid cycle
Organism: Vibrio parahaemolyticus serotype O3:K6 (strain RIMD 2210633)

Class: Carbohydrate metabolism

Sub-pathway: succinate from succinyl-CoA (ligase route)
Step 1 of 1: Succinate--CoA ligase [ADP-forming] subunit beta, gene sucC (VP0849), UniProt Q87RE8, EC 6.2.1.5
  succinyl-CoA + ADP + phosphate => succinate + ATP + CoA [RHEA:17661]
  succinyl-CoA + GDP + phosphate => GTP + succinate + CoA [RHEA:22120]
  Cofactors: Mg(2+)
  Function: Succinyl-CoA synthetase functions in the citric acid cycle (TCA), coupling the hydrolysis of succinyl-CoA to the synthesis of either ATP or GTP and thus represents the only step of substrate-level phosphorylation in the TCA. The beta subunit provides nucleotide specificity of the enzyme and binds the substrate succinate, while the binding sites for coenzyme A and phosphate are found in the alpha subunit.
  Evidence for the pathway: by sequence model
